MNXR167037: reaction in the MetaNetX namespace

Reaction: PMF (MNXM01) [side 1] + novobiocin (MNXM65002) [side 2] = PMF (MNXM01) [side 2] + novobiocin (MNXM65002) [side 1]
Mass and charge balanced. Transport between compartments.
Compounds:
- PMF (MNXM01; mnx:PMF), H, charge 1, SMILES [H+]
- novobiocin (MNXM65002; chebi:71339), C31H35N2O11, charge -1, SMILES CO[C@@H]1[C@@H](OC(N)=O)[C@@H](O)[C@H](OC2=CC=C3C([O-])=C(NC(=O)C4=CC(CC=C(C)C)=C(O)C=C4)C(=O)OC3=C2C)OC1(C)C

The same reaction in each source database:
- Rhea 35171: novobiocin(in) + H(+)(out) = novobiocin(out) + H(+)(in)
